# ITGA7 mutation
KEGG variant 3679v1, Homo sapiens
Type: Loss of function
Gene: ITGA7  integrin alpha-7 isoform 7 precursor

## Variations
* mutations; OmimVar: 600536

## Networks
* Cytoskeleton in muscle cells (nt06539)
* Integrin signaling (nt06548)

## Diseases
* Congenital muscular dystrophies (CMD/MDC) (H00590)

## References
* Hayashi YK et al. Mutations in the integrin alpha7 gene cause congenital myopathy. Nat Genet 19:94-7 (1998) PMID:9590299
